RHEA:32179: (S)-2,3-dihydrodipicolinate + NAD(+) = dipicolinate + NADH + H(+)

Left side:
- (S)-2,3-dihydrodipicolinate [(S)-2,3-dihydrodipicolinate(2−)]: CHEBI:30620; formula C7H5NO4, charge -2; SMILES O=C([O-])C1=N[C@H](C(=O)[O-])CC=C1
- NAD(+) [NAD(1−)]: CHEBI:57540; formula C21H26N7O14P2, charge -1; SMILES NC(=O)c1ccc[n+]([C@@H]2O[C@H](COP(=O)([O-])OP(=O)([O-])OC[C@H]3O[C@@H](n4cnc5c(N)ncnc54)[C@H](O)[C@@H]3O)[C@@H](O)[C@H]2O)c1
Right side:
- dipicolinate [dipicolinate(2−)]: CHEBI:36167; formula C7H3NO4, charge -2; SMILES O=C([O-])c1cccc(C(=O)[O-])n1
- NADH [NADH(2−)]: CHEBI:57945; formula C21H27N7O14P2, charge -2; SMILES NC(=O)C1=CN([C@@H]2O[C@H](COP(=O)([O-])OP(=O)([O-])OC[C@H]3O[C@@H](n4cnc5c(N)ncnc54)[C@H](O)[C@@H]3O)[C@@H](O)[C@H]2O)C=CC1
- H(+) [hydron]: CHEBI:15378; formula H, charge 1; SMILES [H+]
Reaction SMILES (left to right): O=C([O-])C1=N[C@H](C(=O)[O-])CC=C1.NC(=O)C1=CC=C[N+]([C@@H]2O[C@H](COP(=O)([O-])OP(=O)([O-])OC[C@H]3O[C@@H](N4C=NC5=C4N=CN=C5N)[C@H](O)[C@@H]3O)[C@@H](O)[C@H]2O)=C1>>O=C([O-])C1=CC=CC(C(=O)[O-])=N1.NC(=O)C1=CN([C@@H]2O[C@H](COP(=O)([O-])OP(=O)([O-])OC[C@H]3O[C@@H](N4C=NC5=C4N=CN=C5N)[C@H](O)[C@@H]3O)[C@@H](O)[C@H]2O)C=CC1.[H+]
Status: approved, chemically balanced.
Cross-references: MetaCyc RXN-5041

Literature: PMID:8345520
